Curated chemical-gene interactions, Comparative Toxicogenomics Database
Organism: Homo sapiens

The compound results in decreased expression of mRNA:
- AKT1, ATF1, BCL10, BCL2, BCL2L1, BCL3, BIRC2, BIRC5 (PMID 22242139)

The compound results in decreased expression of protein:
- BIRC2, BIRC5, IKBKB, NAIP (PMID 22242139)

The compound results in increased expression of protein:
- BAX, NFKBIA (PMID 22242139)

The compound results in decreased activity of protein:
- EGFR (PMID 21322567)
- SP1 (PMID 22242139)

The compound results in decreased activity of protein mutant form:
- EGFR (PMID 21322567)

Interactions in context:
- the compound results in decreased activity of [RELA protein binds to NFKB1 protein] (PMID 22242139)

Compound: EKB 569 (MeSH C413879)
